Text mining of the figure suggests these Homo sapiens genes: TSEN34, TSEN2, TSEN15, TSEN54, MT-TA, RARS2, SEPSECS, PSTK

Caption: Different RNA processing events in mammals. 2A: Eukaryotic splicing pathway of tRNA splicing in mammals. The TSEN complex is involved in the maturation of premature tRNAs and excises the tRNA into two halves; one 5'tRNA half with a 2'-3' cyclic phosphate at one exon-end and a 3'tRNA half with a 5'OH-group at the other exon-end. The final processing of tRNA maturation involves either direct ligation of the two tRNA halves by ligation through the Archaea-like pathway (by HSPC117, depicted) or indirect ligation through the yeast-like pathway (not depicted) []. Adapted from Calvin et al. []. 2B: tRNA aminoacylation in mammals. RARS2 can bind to its cognate amino acid in an ATP dependent matter. This complex of ATP, RARS2 and arginine binds to the mt-tRNA-Arg and arginine will be transferred to its tRNA. Adapted from Antonellis et al. []. 2C: Selenocysteine synthesis. Serine (Ser) is aminoacylated to tRNA-Sec by a seryl-tRNA synthetase (SARS). This Ser-tRNA-Sec complex is then converted by a kinase to a Sep-tRNA-Sec complex. In the presence of the cofactor pyridoxal phosphate (PLP) and the selenium donor selenophosphate (Se-donor) the SEPSECS enzyme converts the Sep-tRNA-Sec to Sec-tRNA-Sec. Adapted from Allmang et al. [].
Paper: Classification, diagnosis and potential mechanisms in Pontocerebellar Hypoplasia. Yasmin Namavar, et al. Orphanet J Rare Dis. 2011;6:50-50. PMC3159098, Figure 2
Pathway figure: Different RNA processing events in mammals
